Relations of Homo sapiens PDC in Comparative Toxicogenomics Database, through Pathway Commons

PDC is affected by (+)-catechin [PMID 24763279]; benzo[a]pyrene [PMID 27901495]; valproic acid [PMID 29154799].